DNM2: innate immunity interactions
Curated in InnateDB. Organism: Homo sapiens.

- APP physically associates with DNM2 (physical association). protein array, PMID 21832049